OR10H4 (Homo sapiens): relations recorded in Comparative Toxicogenomics Database
This database curates links between chemicals and genes. Its gene-to-gene pairs are inferred by rule, often only because both genes are linked to the same chemical, so the cited papers may not show a direct effect.

OR10H4 is affected by CGP 52608 [PMID 28238834]; benzo[a]pyrene [PMID 27901495].
OR10H4 is in a complex with RORA.